di-n-butylphosphoric acid
Danio rerio, Comparative Toxicogenomics Database, MeSH C065087

Di-n-butylphosphoric acid binds to protein:
- tp53 (PMID 24411723)
